Some possible interactions between fungal cell regulatory hierarchies that could respond to oxidants and chemical stresses
Oxidant-Sensing Pathways in the Responses of Fungal Pathogens to Chemical Stress Signals. Hiba Simaan, et al. Front Microbiol. 2019;10:567. PMC6433817, FIGURE 4

Some possible interactions between fungal cell regulatory hierarchies that could respond to oxidants and chemical stresses. The YAP1 pathway is as outlined in . Sensory histidine kinases (HK) signal to the stress-activated MAPK Hog1 via the phosphorelay Ypd1 and response regulator (RR) Ssk1. The mode of action of the fungicide fludioxonil could suggest a mechanism for sensing natural chemical signals. The Class VI HK, Sln1, a transmembrane protein, senses osmotic stress but has not been shown to respond to oxidants, while a different HK has this role in fission yeast. The long arrow to Hog1 in the left side indicates direct activation of Hog1 via reactive cysteines, as shown for nitrosative stress in Candida albicans (); overexpression of the phosphatase Ptp2 was shown to provide resistance to fludioxonil (). See text for more details.

Automatic matches of the figure's words to Homo sapiens gene names (unchecked): GPX3, YAP1, ATF1
